A KEGG ortholog group

[Reactions catalysed]
Fumagillol + Dodecapentaenoyl-[acyl-carrier protein] <=> Prefumagillin + Acyl-carrier protein (R13146)

[Pathways]
Biosynthesis of various antibiotics (map00998)
Metabolic pathways (map01100)
Biosynthesis of secondary metabolites (map01110)

[Modules]
Fumagillin biosynthesis, farnesyl-PP => fumagillin (M00969)

The ortholog described above: fumagillin biosynthesis transferase
KEGG ortholog K22574
Symbol: AF380

[Cross-references]
COG: COG1073

[References]
Lin HC et al. Generation of complexity in fungal terpene biosynthesis: discovery of a multifunctional cytochrome P450 in the fumagillin pathway. J Am Chem Soc 136:4426-36 (2014) PMID:24568283
